A compound

Reactions
UDP-glucuronate + Acceptor <=> UDP + this compound (R09428, EC 2.4.1.17)

This compound is Acceptor beta-D-glucuronoside.
KEGG compound C19646

Comment
Generic compound in reaction hierarchy
Including O-Glucuronoside and other glucuronosides

Cross-references
PubChem: 124490297
